ubiquinol-8 biosynthesis (late decarboxylation)

Organisms with evidence: Methanocaldococcus jannaschii, Escherichia coli str. K-12 substr. MG1655, Marinomonas mediterranea MMB-1, Hormoscilla spongeliae SP12, Synechocystis sp. PCC 6803, Mycobacterium tuberculosis variant bovis, Pseudoalteromonas luteoviolacea 2ta16, Mycobacterium tuberculosis H37Rv, Neisseria meningitidis
Source: MetaCyc

Identifier: PWY-5870
Synonyms: ubiquinone-8 biosynthesis (eukaryotic); ubiquinol-8 biosynthesis (eukaryotic)
Pathway class: Ubiquinol Biosynthesis
Linked pathways: all-trans-octaprenyl diphosphate -> octaprenyl diphosphate biosynthesis; chorismate -> chorismate biosynthesis I
Expected taxonomic range: Pseudomonadota; Ascomycota

Steps:
1. chorismate => 4-hydroxybenzoate + pyruvate (EC 4.1.3.40; CHORPYRLY-RXN)
   enzyme: chorismate lyase [Methanocaldococcus jannaschii], encoded by MJ0807
   enzyme: chorismate lyase, gene not recorded
   enzyme: chorismate lyase [Escherichia coli], encoded by ubiC (b4039); inhibited by 3-(carboxymethylaminomethyl)-4-hydroxybenzoate (competitive), 4-hydroxybenzaldehyde (competitive), vanillate (competitive), 4-hydroxybenzoate (competitive); located in cytosol
   enzyme: chorismate lyase [Marinomonas mediterranea MMB-1], encoded by bmp6 (F2K0Z1)
   enzyme: chorismate lyase [Hormoscilla spongeliae SP12], encoded by bmp6 (A0A1S6M1P0)
   enzyme: chorismate lyase [Synechocystis sp. PCC 6803], encoded by sll1797 (P73322)
   enzyme: chorismate lyase [Mycobacterium bovis], encoded by Mb2973c (BQ2027_MB2973C)
   enzyme: chorismate lyase [Pseudoalteromonas luteoviolacea 2ta16], encoded by bmp6 (V4HSG8)
   enzyme: chorismate lyase [Mycobacterium tuberculosis], encoded by Rv2949c
2. all-trans-octaprenyl diphosphate + 4-hydroxybenzoate => 3-octaprenyl-4-hydroxybenzoate + diphosphate (EC 2.5.1.39; 4OHBENZOATE-OCTAPRENYLTRANSFER-RXN)
   enzyme: 4-hydroxybenzoate octaprenyltransferase [Escherichia coli], encoded by ubiA (b4040); cofactors: Mg2+; activated by CHAPS; inhibited by deoxycholate, Triton X-100, Tween 80; located in inner membrane (sensu Gram-negative Bacteria)
3. 3-octaprenyl-4-hydroxybenzoate + oxygen + NADPH + H+ => 3,4-dihydroxy-5-all-trans-octaprenylbenzoate + H2O + NADP+ (EC 1.14.13.M81; RXN-9277)
   enzyme: 4-hydroxy-3-octaprenylbenzoate 5-hydroxylase, gene not recorded
4. S-adenosyl-L-methionine + 3,4-dihydroxy-5-all-trans-octaprenylbenzoate => H+ + 3-methoxy-4-hydroxy-5-all-trans-octaprenylbenzoate + S-adenosyl-L-homocysteine (EC 2.1.1.114; RXN-9280)
   enzyme: octaprenyldihydroxybenzoate methyltransferase, gene not recorded
5. H+ + 3-methoxy-4-hydroxy-5-all-trans-octaprenylbenzoate => 2-methoxy-6-(all-trans-octaprenyl)phenol + CO2 (EC 4.1.1.-; RXN-9283)
   no enzyme is linked to this step in the database
6. 2-methoxy-6-(all-trans-octaprenyl)phenol + oxygen + NADPH + H+ => 2-methoxy-6-all trans-octaprenyl-1,4-benzoquinol + H2O + NADP+ (EC 1.14.13.M56; 2-OCTAPRENYL-6-METHOXYPHENOL-HYDROX-RXN)
   enzyme: 2-octaprenyl-6-methoxyphenol 4-hydroxylase [Escherichia coli], encoded by ubiH (b2907); located in cytosol
   enzyme: 2-methoxy-6-(all-trans-octaprenyl)phenol 4-hydroxylase [Neisseria meningitidis], encoded by ubiM (E0N696)
7. S-adenosyl-L-methionine + 2-methoxy-6-all trans-octaprenyl-1,4-benzoquinol => H+ + S-adenosyl-L-homocysteine + 6-methoxy-3-methyl-2-all-trans-octaprenyl-1,4-benzoquinol (EC 2.1.1.201; 2-OCTAPRENYL-METHOXY-BENZOQ-METH-RXN)
   enzyme: 2-octaprenyl-6-methoxy-1,4-benzoquinol methylase [Escherichia coli], encoded by ubiE (b3833); located in cytosol
8. 6-methoxy-3-methyl-2-all-trans-octaprenyl-1,4-benzoquinol + oxygen + a reduced unknown electron carrier => 3-demethylubiquinol-8 + H2O + an oxidized unknown electron carrier (EC 1.14.99.60; OCTAPRENYL-METHYL-METHOXY-BENZOQ-OH-RXN)
   enzyme: 2-octaprenyl-3-methyl-6-methoxy-1,4-benzoquinol hydroxylase [Escherichia coli], encoded by ubiF (b0662); located in cytosol
   enzyme: 5-demethoxyubiquinol-8 5-hydroxylase [Neisseria meningitidis], encoded by ubiM (E0N696)
9. S-adenosyl-L-methionine + 3-demethylubiquinol-8 => H+ + ubiquinol-8 + S-adenosyl-L-homocysteine (EC 2.1.1.64; DHHB-METHYLTRANSFER-RXN)
   enzyme: 3-demethylubiquinone-8 3-O-methyltransferase [Escherichia coli], encoded by ubiG (b2232); cofactors: Zn2+; activated by L-dithiothreitol; located in cytosol, inner membrane (sensu Gram-negative Bacteria)

Genes (12): MJ0807, ubiC, bmp6, sll1797, Mb2973c, Rv2949c, ubiA, ubiH, ubiM, ubiE, ubiF, ubiG
